Porphyria Variegata (PV)
Source: PathBank, through Pathway Commons. Organism: Homo sapiens.
These relations were computed from reaction records, so a cited paper may support only one of the underlying steps.

Relations between its molecules:
- ALAD catalyses a step that precedes the step catalysed by HMBS [PMID 457661, 2875434, 6769048, 7354069, 7354072, 10706561 and 4 more].
- ALAS1 catalyses a step that precedes the step catalysed by ALAD [PMID 457661, 2095458, 11032836].
- BLVRA catalyses a step that precedes the step catalysed by UGT2B11.
- FECH catalyses a step that precedes the step catalysed by CPOX, FLVCR2.
- FTMT catalyses a step that precedes the step catalysed by CPOX, FECH.
- HMBS catalyses a step that precedes the step catalysed by UROS [PMID 2875434, 3174619, 3805019, 6769048, 7354069, 7592565 and 2 more].
- HMOX1 catalyses a step that precedes the step catalysed by BLVRA [PMID 7656592, 7929092, 8117274, 8424666, 8631357, 9380736 and 7 more].
- UGT2B11 catalyses a step that precedes the step catalysed by GUSB.
- UROS catalyses a step that precedes the step catalysed by UROD [PMID 3015909, 3174619, 3805019, 6822570, 7592565, 8644733 and 3 more].
- succinyl-CoA is consumed under control of ALAS1.
- glycine is consumed under control of ALAS1 [PMID 2263504].
- protoporphyrin is consumed under control of FECH.
- protoporphyrinogen is consumed under control of PPOX.
- Each of uroporphyrinogen III, uroporphyrinogen I is consumed under control of UROD.
- coproporphyrinogen III is consumed under control of CPOX [PMID 19339664].
- preuroporphyrinogen is consumed under control of UROS.
- Each of bilirubin IXalpha, UDP-alpha-D-glucuronic acid is consumed under control of UGT2B11.
- biliverdin is consumed under control of BLVRA.
- porphobilinogen is consumed under control of HMBS.
- 2-trans,6-trans-farnesyl diphosphate is consumed under control of COX10.
- hydrogen donor is consumed under control of HMOX1.
- 5-aminolevulinic acid is consumed under control of ALAD [PMID 8687997, 30025905].
- ferroheme b is consumed under control of COX10; HMOX1 [PMID 16356137].
- dihydrogen is consumed under control of CPOX.
- bis(beta-glucosyluronic acid)bilirubin is consumed under control of GUSB.
- heme o is consumed under control of COX15.
- iron(2+) is consumed under control of FECH [PMID 3327432, 8276824, 11175906].
- iron(3+) is consumed under control of FTMT [PMID 2154449, 9162052, 9722559, 16405854].
- succinyl-CoA is used to produce 5-aminolevulinic acid.
- glycine is used to produce 5-aminolevulinic acid [PMID 2263504].
- protoporphyrin is used to produce dihydrogen, ferroheme b.
- protoporphyrinogen is used to produce hydrogen peroxide, protoporphyrin.
- uroporphyrinogen III is used to produce coproporphyrinogen III, uroporphyrin III.
- coproporphyrinogen III is used to produce coproporphyrin III, protoporphyrinogen.
- preuroporphyrinogen is used to produce uroporphyrinogen I, uroporphyrinogen III.
- Each of bilirubin IXalpha, UDP-alpha-D-glucuronic acid is used to produce UDP, bis(beta-glucosyluronic acid)bilirubin.
- biliverdin is used to produce bilirubin IXalpha.
- porphobilinogen is used to produce ammonia, preuroporphyrinogen.
- 2-trans,6-trans-farnesyl diphosphate is used to produce heme o.
- hydrogen donor is used to produce biliverdin, carbon monoxide, hydrogen acceptor, iron(2+).
- 5-aminolevulinic acid is used to produce porphobilinogen.
- ferroheme b is used to produce biliverdin, heme o, hydrogen acceptor; carbon monoxide, iron(2+) [PMID 16356137].
- dihydrogen is used to produce protoporphyrinogen.
- bis(beta-glucosyluronic acid)bilirubin is used to produce Urobilinogen, alcohol.
- heme o is used to produce ferroheme a.
- coproporphyrinogen I is used to produce coproporphyrin I [PMID 11281297].
- uroporphyrinogen I is used to produce uroporphyrin I; coproporphyrinogen I [PMID 17360334].
- iron(2+) is used to produce ferroheme b [PMID 7983009]; dihydrogen.
- iron(3+) is used to produce dihydrogen; iron(2+) [PMID 2154449, 9162052, 9722559, 11230685, 12755454, 16227996 and 6 more].
- ALAD controls production of porphobilinogen.
- ALAS1 controls production of 5-aminolevulinic acid [PMID 2263504].
- BLVRA controls production of bilirubin IXalpha.
- COX10 controls production of heme o.
- COX15 controls production of ferroheme a [PMID 12474143].
- CPOX controls production of protoporphyrinogen [PMID 11248690, 19339664].
- FECH controls production of dihydrogen, ferroheme b.
- FTMT controls production of dihydrogen; iron(2+) [PMID 2154449, 9162052, 9722559, 16405854].
- GUSB controls production of Urobilinogen, alcohol.
- HMBS controls production of ammonia, preuroporphyrinogen.
- HMOX1 controls production of biliverdin, hydrogen acceptor; carbon monoxide [PMID 9380736, 10467099, 11880364, 12783778, 15582353, 16356137 and 4 more]; iron(2+) [PMID 9380736, 10467099, 16356137, 19556236].
- PPOX controls production of protoporphyrin; hydrogen peroxide [PMID 8771201, 23467411].
- UGT2B11 controls production of UDP [PMID 8687483, 16258079]; bis(beta-glucosyluronic acid)bilirubin.
- UROD controls production of coproporphyrinogen I, coproporphyrinogen III.
- UROS controls production of uroporphyrinogen III.
- succinyl-CoA reacts with glycine.
- protoporphyrin reacts with iron(2+).
- coproporphyrinogen III reacts with dihydrogen.
- bilirubin IXalpha reacts with UDP-alpha-D-glucuronic acid.
- Each of 2-trans,6-trans-farnesyl diphosphate, hydrogen donor reacts with ferroheme b.
- FLVCR2 controls transport of the chemical ferroheme b.

Genes (16): ALAD, ALAS1, BLVRA, COX10, COX15, CPOX, FECH, FLVCR2, FTMT, GUSB, HMBS, HMOX1, PPOX, UGT2B11, UROD, UROS
Small molecules (34): 2-trans,6-trans-farnesyl diphosphate; 5-aminolevulinic acid; UDP; UDP-alpha-D-glucuronic acid; Urobilinogen; alcohol; ammonia; bilirubin IXalpha; biliverdin; bis(beta-glucosyluronic acid)bilirubin; carbon monoxide; coproporphyrin I; coproporphyrin III; coproporphyrinogen I; coproporphyrinogen III; dihydrogen; ferroheme a; ferroheme b; glycine; heme o; hydrogen acceptor; hydrogen donor; hydrogen peroxide; iron(2+); iron(3+); porphobilinogen; preuroporphyrinogen; protoporphyrin; protoporphyrinogen; succinyl-CoA; uroporphyrin I; uroporphyrin III; uroporphyrinogen I; uroporphyrinogen III